Gpr146, Hes1 mouse PMID:28464285
Organism: Mus musculus
Type: Gene Ontology causal activity model
Gene products: Gpr146, Hes1

Activities:
1. activity of Gpr146 [direct assay: PMID 28464285]
   is causally upstream of or within response to interferon-beta [direct assay: PMID 28464285]
2. activity of Gpr146 [direct assay: PMID 28464285]
   is causally upstream of or within response to type II interferon [direct assay: PMID 28464285]
3. activity of Gpr146 [direct assay: PMID 28464285]
   is causally upstream of or within defense response to virus [direct assay: PMID 28464285]
4. activity of Gpr146 [direct assay: PMID 28464285]
   is causally upstream of or within response to virus [direct assay: PMID 28464285]
5. activity of Hes1 [direct assay: PMID 28464285]
   is causally upstream of or within response to virus [direct assay: PMID 28464285]